Meglumine antimonate
KEGG drug D02491
Also called: Glucantime (TN)

Properties:
* Formula: C7H17NO5. SbO3. H
* Exact mass: 365.0071
* Mol weight: 365.98

Efficacy:
* Antiparasitic

Classification:
* Anatomical Therapeutic Chemical (ATC) classification > P ANTIPARASITIC PRODUCTS, INSECTICIDES AND REPELLENTS > P01 ANTIPROTOZOALS > P01C AGENTS AGAINST LEISHMANIASIS AND TRYPANOSOMIASIS > P01CB Antimony compounds > P01CB01 Meglumine antimonate
* Antimicrobials > Antiparasitics > Agents against Leishmaniasis and Trypanosomiasis > Antimony compounds

Comment:
* Antimony compound
* Treatment of cutaneous leishmaniasis
* ATC code: P01CB01

Cross-references:
* CAS: 133-51-7
* PubChem: 17396668
* LigandBox: D02491
* J-GLOBAL: J778.748K
